Aflatoxin B1 (part 1 of 7)
Homo sapiens, Comparative Toxicogenomics Database, MeSH D016604

Aflatoxin B1 results in decreased methylation of gene:
- A2M, A4GNT, AADACP1, AAK1, AATF, ABCA12, ABCA6, ABCA8, ABCB1, ABCB11, ABCB4, ABCB5, ABCC13, ABCC2, ABCC3, ABCC9, ABCD3, ABCG5, ABCG8, ABHD10, ABHD13, ABHD17B, ABHD5, ABLIM3, ACAA2, ACAD11, ACADL, ACADSB, ACAN, ACAT2, ACE2, ACMSD, ACOT12, ACOX1, ACOXL, ACSM2B, ACSS2, ACTA2, ACTR3, ACTRT1, ACVR1, ACVR1C, ADAM10, ADAM2, ADAM21, ADAM21P1, ADAM23, ADAM28, ADAM29, ADAM5, ADAM9, ADAMTS1, ADAMTS12, ADAMTS14, ADAMTS19, ADAMTS20, ADAMTS3, ADAMTS6, ADAR, ADCK2, ADCY10, ADGB, ADGRG6, ADGRV1, ADH1A, ADH1B, ADH4, ADH6, ADNP, ADO, ADORA1, ADPRM, ADRB2, AFDN, AFDN-DT, AFF1, AFF2, AFF4, AFG2B, AFM, AFP, AFTPH, AGBL4, AGGF1, AGMO, AGO1, AGO3, AGPAT3, AGPS, AGTR1, AGXT2, AHI1, AHR, AHSA1, AHSG, AIG1, AK4, AKAIN1, AKAP11, AKAP19, AKAP4, AKAP5, AKAP7, AKIRIN2, AKR1C1, AKR1C2, AKR1C6P, AKTIP, ALAS2, ALCAM, ALDH1A1, ALDH1L1, ALDH3A2, ALDH7A1, ALDH8A1, ALDOB, ALG10, ALG10B, ALG11, ALKBH1, ALKBH2, ALKBH8, ALOXE3, ALX1, AMACR, AMD1, AMDHD1, AMER1, AMFR, AMMECR1, AMOTL2, AMPD2, AMPH, AMY2B, ANAPC15, ANG, ANGEL1, ANGPTL3, ANGPTL5, ANK2, ANKFN1, ANKH, ANKMY2, ANKRA2, ANKRD12, ANKRD13C, ANKRD13C-DT, ANKRD17, ANKRD20A9P, ANKRD26P3 (PMID 27153756)
- ANKRD28, ANKRD30BL, ANKRD30BP2, ANKRD34A, ANKRD35, ANKRD40CL, ANKRD44, ANKRD49, ANKS4B, ANO4, ANTXR2, ANXA10, ANXA13, ANXA2P1, ANXA2R, ANXA3, ANXA5, AOPEP, AOX1, AP1AR, AP1S2, AP3S1, APBA1, APBA3, APBB3, APC, APCS, APMAP, APOA2, APOA5, APOL3, APOOL, APRG1, AR, ARB2A, ARG1, ARGLU1, ARHGAP23, ARHGAP24, ARHGAP25, ARHGAP36, ARHGAP5, ARHGAP5-AS1, ARHGAP6, ARHGEF10, ARHGEF12, ARHGEF4, ARHGEF40, ARHGEF9, ARID1A, ARID2, ARK2C, ARL14EP, ARL6IP6, ARMC10, ARMC3, ARMCX2, ARMCX3, ARMCX5, ARMCX6, ARPC5, ARPP19, ARPP21, ARRDC3, ARRDC3-AS1, ARRDC4, ARSB, ARSJ, ASAH2, ASAH2B, ASB14, ASB8, ASF1A, ASIC2, ASIC5, ASNSD1, ASPA, ASTE1, ASTN1, ASTN2, ASXL1, ASXL3, ATF7IP, ATG12, ATG14, ATG2B, ATL1, ATOH1, ATOH7, ATOSB, ATP11B, ATP11C, ATP13A4, ATP13A5, ATP1A1, ATP1B1, ATP2A2, ATP4A, ATP5F1C, ATP5MG, ATP5PB, ATP6V0C, ATP6V1A, ATP6V1D, ATP6V1G3, ATP7A, ATP7B, ATP9B, ATPAF1, ATRN, ATXN1, ATXN2L, ATXN7L1, ATXN8OS, AVL9, AVPR1A, B3GALT2, B3GAT2, B4GALNT3, BAALC, BABAM2, BABAM2-AS1, BACH1, BAG2, BAG4, BAGE, BAGE2, BAGE3, BAGE4, BAGE5, BANK1, BARHL1, BARHL2, BAZ2B, BBIP1, BBS12, BCAP29, BCAR1, BCKDHB, BCL2L1, BCL2L10, BCL6, BCOR, BCYRN1, BDH2, BDNF, BDNF-AS, BEAN1, BEND4, BEND6 (PMID 27153756)
- BFSP2, BHLHE22, BHLHE40, BHLHE41, BHMT2, BICC1, BIRC2, BIVM, BLNK, BLOC1S6, BLTP2, BLZF1, BMAL2, BMP2K, BMP3, BMP5, BMPER, BMPR1B, BMS1P1, BMS1P2, BNC1, BOLA2, BOLA2B, BORCS6, BPIFB1, BRCC3, BRD10, BRINP1, BRINP2, BRINP3, BRS3, BRWD1, BSX, BTBD3, BTBD7, BTG1, BTG3, BTG4, BZW2, C11orf71, ZC3H11D, C12orf57, C12orf60, C14orf39, C15orf61, C18orf54, C1GALT1, C1orf159, C1orf21, C1orf52, C1orf53, C1orf87, C1orf94, C1QTNF7, C1R, C20orf96, C2CD4B, C2orf15, C2orf42, C3, C3orf70, C3orf80, C3P1, C4BPA, C4orf17, C5orf22, C5orf63, C6, C6orf58, C6orf62, C8B, C8orf34, C8orf44, C8orf58, C9orf85, CA1, CA10, CA2, CA3, CA5BP1, CABYR, CACNA1C, CACNA1I, CACNA2D1, CACNA2D3, CACNB4, CACNG2, CACNG3, CACNG7, CACYBP, CADM1, CADM2, CADPS, CADPS2, CALB1, CALCA, CALCR, CALCRL, CALD1, CALM2, CAMK2D, CAMK2G, CANX, CAPN5, CAPN6, CARD17P, CARD18, CARF, CARINH, CARMIL1, CARMIL3, CARNMT1, CASC8, CASK, CASP1, CASP12, CBLB, CBLL1, CBLN1, CBLN3, CBLN4, CBX3, CCDC122, CCDC14, CCDC140, CCDC141, CCDC146, CCDC148, CCDC15, CCDC152, CCDC158, CCDC163, CCDC177, CCDC178, CCDC186, CCDC196, CCDC198, CCDC25, CCDC27, CCDC34, CCDC38, CCDC39, CCDC50, CCDC6, CCDC68, CCDC71, CCDC71L, CCDC77, CCDC88A, CCDC90B (PMID 27153756)
- CCDC91, CCDC93, CCL3L1, CCL3L3, CCL7, CCL8, CCN2, CCNA1, CCNG1, CCNG2, CCNI, CCNK, CCNL1, CCR10, CCSER1, CD163L1, CD164, CD1D, CD274, CD302, CD33, CD34, CD36, CD4, CD46, CD5L, CD84, CDADC1, CDC14C, CDC37L1, CDC40, CDC5L, CDC7, CDH10, CDH11, CDH12, CDH18, CDH19, CDH20, CDH22, CDH6, CDH7, CDH8, CDIN1, CDK12, CDK13, CDK14, CDK5R2, CDK8, CDK9, CDKL2, CDKN1B, CDKN2A, CDKN2AIP, CDO1, CDS2, CDX4, CDYL, CEACAM20, CEBPA-DT, CECR7, CELF1, CELF3, CELF4, CELF6, CENPC, CENPE, CENPI, CENPQ, CEP112, CEP126, CEP152, CEP170P1, CEP44, CEP57, CEP85L, CEP95, CEPT1, CERS6, CERT1, CETN3, CETN4P, CFAP126, CFAP210, CFAP299, CFAP418, CFAP47, CFAP54, CFAP61, CFAP69, CFAP74, CFH, CFHR1, CFHR2, CFP, CGNL1, CGRRF1, CHD1, CHD2, CHD6, CHGA, CHIC2, CHM, CHMP2B, CHMP4C, CHN2, CHPT1, CHRDL1, CHRDL2, CHRM2, CHRNA7, CHST9, CIAO2A, CILK1, CIMIP2C, CISD1, CISD2, CITED1, CKS1B, CLASP2, CLCA4, CLCN3, CLCN5, CLDN10, CLDN2, CLDND1, CLEC12A, CLEC14A, CLEC5A, CLGN, CLIC5, CLK4, CLPTM1, CLSTN2, CLTC, CLTRN, CLVS1, CMA1, CMC4, CMPK1, CMSS1, CMTM8, CNGA1, CNKSR2, CNMD, CNN3, CNOT2, CNOT4, CNOT8, CNOT9 (PMID 27153756)
- CNR1, CNRIP1, CNTFR, CNTN3, CNTN4, CNTN5, CNTN6, CNTNAP1, CNTNAP2, CNTNAP5, COA6, COBLL1, COG3, COL11A1, COL12A1, COL19A1, COL21A1, COL25A1, COL4A1, COL4A2, COL5A2, COL6A6, COL8A1, COLEC10, COLGALT2, COMMD3, CORIN, COX11, COX18, COX20, COX6A2, COXFA4, CP, CPA2, CPB2, CPD, CPEB2, CPEB4, CPED1, CPLX2, CPNE4, CPNE9, CPOX, CPS1, CPSF6, CPXCR1, CR2, CRACDL, CRADD, CRB2, CREB3, CREB5, CREBRF, CREBZF, CREM, CRH, CRIM1, CRISP2, CRLS1, CROT, CRTAC1, CRYBG1, CRYGS, CRYZ, CS, CSE1L, CSMD1, CSMD3, CSN1S2AP, CSNK1A1L, CSNK2A1, CTAGE4, CTDSPL2, CTH, CTNNA2, CTNNAL1, CTNND2, CTTNBP2, CTXN2, CUL1, CUL4B, CUTA, CUX1, CUX2, CWC15, CWC27, CXCL1, CXCL2, CXXC4, CXXC5, CYB5A, CYBB, CYCS, CYLC1, CYP2A13, CYP2A6, CYP2A7, CYP2C18, CYP2C19, CYP2C8, CYP2C9, CYP2U1, CYP3A43, CYP3A7, CYP4A11, CYP4Z1, CYP4Z2P, CYYR1, DACH1, DACH2, DAOA, DAP3, DBF4, DBX1, DCAF12L2, DCAF16, DCAF8, DCDC1, DCHS2, DCLK1, DCP2, DCUN1D4, DCUN1D5, DCX, DDAH1, DDB1, DDC, DDHD1, DDI1, DDIAS, DDX11, DDX12P, DDX23, DDX3X, DDX5, DDX52, DDX59, DDX60L, DEFB113, DEFB114, DEFB115, DEFB116, DEFB121, DEFB126, DEFB127, DEK, DELEC1, DENND11, DEPDC1, DEPDC5 (PMID 27153756)
- DEPDC7, DEXI, DGKI, DGKK, DHCR24, DHFR, DHRS12, DHRS4, DHRS4-AS1, DHRS4L1, DHRS4L2, DHRS7, DHX29, DHX32, DHX35, DHX38, DIAPH2, DIAPH3, DICER1, DICER1-AS1, DIO1, DIO2, DIPK1A, DIRC1, DISP1, DKK1, DLEC1, DLEU1, DLEU2, DLG2, DLX1, DLX6, DLX6-AS1, DMD, DMGDH, DMRT2, DMRT3, DMRTA1, DMRTA2, DMRTC1, DMRTC1B, DMTF1, DMTN, DNAI7, DNAJB11, DNAJB12, DNAJB9, DNAJC13, DNAJC18, DNAJC19, DNAJC24, DNAJC25, DNAJC25-GNG10, DNASE1L1, DNASE2B, DNMBP, DNMBP-AS1, DOCK2, DOCK4, DOCK7, DOK5, DORIP1, DPP4, DPP6, DPY19L1, DPY19L2, DPY19L2P2, DPY19L2P4, DPYSL3, DPYSL4, DRAM2, DRD3, DSCAM, DSE, DSEL, DSN1, DST, DTHD1, DTWD1, DTX3, DTX4, DUOX1, DUOXA1, DUSP14, DUSP16, DUSP5P1, DUSP6, DUT, DUX4L1, DUX4L2, DUX4L3, DUX4L5, DUX4L6, DUX4L7, DUXA, DVL2, DYNC2H1, DYRK3, EBF1, EBF3, ECD, ECE1, ECHDC1, ECI2, EDA, EDA2R, EDIL3, EDN1, EDNRA, EED, EEF2, EEFSEC, EEPD1, EFCAB11, EFCAB12, EFCAB13, EFCAB3, EFCAB7, EFNA5, EFNB1, EFR3A, EGFL6, EGR4, EHBP1, EHMT2, EID1, EIF1AX, EIF2A, EIF2D, EIF2S1, EIF2S3, EIF3E, EIF3F, EIF3IP1, EIF4G3, ELAC1, ELAPOR2, ELAVL2, ELAVL4, ELF1, ELK1, ELL2, ELMO1, ELMOD1, ELOA2, ELOVL2, ELOVL5, ELP1, ELP4, EMBP1 (PMID 27153756)
- EMC2, EML4, EMX1, EMX2, EMX2OS, ENOPH1, ENOX1, ENOX2, ENPP1, ENPP7, ENTHD1, ENTPD3, ENTPD7, EOMES, EPB41L2, EPB41L3, EPB41L4A, EPDR1, EPGN, EPHA10, EPHA5, EPHA6, EPHA7, EPHB1, EPHB6, EPHX1, EPHX2, EPS15, EPS8, EPYC, ERAP2, ERBB4, ERCC6L2, ERCC6L2-AS1, ERCC8, ERGIC2, ERICH1, ERMAP, ERP44, ERRFI1, ESAM, ESD, ESM1, ESRRG, ETFRF1, ETNPPL, ETS1, ETV1, ETV3, ETV5, EVX1, EVX2, EXOC6, EXT1, EXT2, EXTL2, EYA1, EYA4, F13B, F5, F7, F8, FABP1, FABP5P3, FAF1, FAH, FAHD1, FAM106A, FAM110B, FAM111A, FAM111B, FAM114A1, FAM114A2, FAM117A, FAM120A, FAM120AOS, FAM120B, FAM120C, FAM133A, FAM133B, FAM135A, FAM13A, FAM13B, FAM13C, FAM153CP, FAM162A, FAM163A, FAM171B, FAM174A, FAM181B, FAM184A, ZBED11, FAM20B, FAM227B, FAM229B, FAM241B, FAM30A, FAM66C, RUMY1, RUMY2, RUMY4, FAM81A, FAM8A1, FANCB, FANK1, FAP, FARP1, FAS, FASTKD3, FAT4, FBXL13, FBXL5, FBXO11, FBXO25, FBXO31, FBXO38, FBXO5, FBXO8, FBXW4, FBXW7, FCAMR, FCRL1, FCRL2, FDCSP, FEM1B, FER, FERD3L, FETUB, FEV, FEZF2, FGA, FGF12, FGF13, FGF14, FGF18, FGF20, FGF5, FGF6, FGF9, FGFR4, FGG, FH, FHL1, FIBIN, FIGLA, FIGN, FILIP1L, FIZ1, FJX1, FKBP15 (PMID 27153756)
- FKBP5, FKTN, FLG, FLII, FLRT2, FLRT3, FMN2, FMNL2, FMO3, FMR1, FMR1-AS1, FNBP1L, FNDC1, FNDC3A, FNDC4, FNIP2, FOLH1B, FOSL2, FOXA2, FOXB2, FOXC2, FOXD3, FOXD4, FOXD4L1, FOXD4L3, FOXD4L6, FOXF2, FOXG1, FOXI2, FOXN3, FOXP2, FOXRED1, FOXS1, FPR3, FRAT2, FRG1, FRG1BP, FRG2DP, FRK, FRMD4A, FRMPD4, FSHR, FST, FSTL1, FSTL5, FTMT, FTO, FUNDC2, FUT4, FUT9, FYB1, FYB2, FZD10, FZD2, G2E3, G6PC1, GABARAP, GABARAPL2, GABRA1, GABRA2, GABRA3, GABRA6, GABRB2, GABRG1, GALNT13, GALNT16, GALNT2, GALNT4, GALNT9, GALR1, GAREM1, GAS2, GASK1A, GATA1, GATA3, GATA4, GATA6, GATAD1, GATAD2B, GATM, GBA2, GBA3, GBE1, GBP1P1, GBP2, GBP3, GBP4, GBP6, GBP7, GBX1, GC, GCC1, GCG, GCK, GCKR, GCLC, GCOM1, GCSAML-AS1, GDAP2, GEMIN8, GEN1, GFI1, GFPT1, GGNBP2, GGT7, GHR, GHSR, GIGYF2, GJA10, GJC1, GK3, GLIPR1L1, GLIPR1L2, GLIS3, GLRA1, GLRA3, GLRX, GLS2, GLUD1, GLYAT, GLYATL1, GMNC, GMPR2, GNAI1, GNAO1, GNAS, GNAS-AS1, GNB4, GNG10, GNG2, GNG5, GNGT1, GNPAT, GNPNAT1, GNRH2, GOLGA5, GOLGB1, GOLIM4, GOLT1B, GOPC, GORAB, GP1BB, GPAM, GPAT3, GPBP1, GPC3, GPC4, GPC5, GPC6, GPD2 (PMID 27153756)
- GPHN, GPM6B, GPR101, GPR119, GPR137B, GPR149, GPR158, GPR158-AS1, GPR162, GPR176, GPR26, GPR63, GPR82, GPR85, GPHRA, GPHRB, GPRASP1, GPRASP2, GPRC5C, GPRIN3, GPT2, GPX6, GRAMD2B, GREM2, GRIA1, GRIA3, GRIA4, GRIK2, GRIN1, GRIN2B, GRIN2D, GRK3, GRK4, GRM1, GRM3, GRM5, GRM7, GRP, GRPR, GSC, GSG1, GSK3B, GSPT2, GSTA2, GSTO1, GSTO2, GSX2, GTF2H1, GTF2H2, GTF2H2B, GTF2H2C, GTF2H2C_2, GULP1, GYPA, GYPB, GYPE, GYS2, GZF1, H1-3, H1-4, H19, H2AC11, H2AC13, H2AC14, H2AC15, H2AC20, H2AC21, H2AC4, H2AC6, H2AC7, H2AJ, H2BC10, H2BC11, H2BC13, H2BC14, H2BC15, H2BC18, H2BC21, H2BC3, H2BC4, H2BC5, H2BC7, H2BP1, H3-5, H3C10, H3C13, H3C2, H3C3, H3C4, H3C8, H4C11, H4C12, H4C14, H4C15, H4C5, HABP2, HACD2, HADHA, HAGH, HAND2, HAND2-AS1, HAO1, HAO2, HAPLN1, HAPSTR1, HAS2, HAS2-AS1, HAUS2, HAUS6, HBB, HBD, HBE1, HBP1, HBS1L, HCCS, HCN1, HCN4, HCRTR2, HDAC9, HDGF, HDGFL1, HDHD2, HDLBP, HDX, HEATR6, HEBP1, HECTD4, HEMGN, HEPACAM2, HEPH, HERC3, HERC5, HERPUD1, HES1, HES7, HEY2, HFM1, HGD, HGSNAT, HHIP, HIBCH, HINT2, HIPK2, HIPK3, HLF, HMBOX1, HMCN1, HMGA2, HMGCLL1, HMGCR (PMID 27153756)
- HMGCS1, HMGCS2, HMGN3, HMGN5, HNF4G, HNRNPA2B1, HNRNPDL, HNRNPH3, HOATZ, HOGA1, HOOK1, HOPX, HOTAIR, HOXA1, HOXA10, HOXA11, HOXA11-AS, HOXA13, HOXA2, HOXA3, HOXA4, HOXA9, HOXB13, HOXB3, HOXB4, HOXB5, HOXB6, HOXB7, HOXB8, HOXB-AS3, HOXC10, HOXC11, HOXC13, HOXC4, HOXC5, HOXC6, HOXC9, HOXD1, HOXD10, HOXD11, HOXD12, HOXD13, HOXD3, HOXD4, HOXD8, HOXD9, HP, HPGD, HPR, HPS5, HPSE2, HS2ST1, HS3ST1, HS3ST3B1, HS3ST4, HS6ST3, HSD17B12, HSD17B2, HSD17B4, HSDL1, HSF2BP, HSPBAP1, HSPD1, HSPE1, HSPH1, HTN1, HTN3, HTR1A, HTR2C, HTR4, HTR7, HTR7P1, HTT, HYDIN, ICE2, ID4, IDI1, IFIH1, IFNA10, IFNA14, IFNA21, IFNA4, IFNA7, IFNAR2, IFNLR1, IFT122, IFT70A, IFT70B, IFT80, IFTAP, IGF1, IGF2BP1, IGF2BP3, IGFBP1, IGFBP3, IGH, IGIP, IGK, IGSF11, IGSF9, IKZF5, IL13RA1, IL18, IL1R1, IL1RAP, IL1RAPL1, IL1RAPL2, IL33R, IL33, IL36A, IL6R, IL6ST, IL7, ILRUN, IMMP1L, IMPG2, INHBA, INHBA-AS1, INIP, INKA1, INO80C, INPP1, INPP4B, INPP5F, INSIG1, INTS13, INTS6L, INTS9, INTU, INVS, IP6K2, IPMK, IPO8, IQUB, IRAG1-AS1, IRAK4, IRF2BP2, IRS1, IRS2, IRX2, ISL1, ISLR2, ISOC1, ISYNA1, ITFG1, ITGA1, ITGA2, ITGB3BP, ITGB6, ITGB8 (PMID 27153756)
- ITGBL1, ITIH1, ITIH2, ITIH5, ITM2A, ITM2B, ITPR2, ITPRID1, ITPRID2, ITSN2, IVL, IVNS1ABP, JADE3, JAKMIP2, JAKMIP3, JAM2, JARID2, JKAMP, JMJD1C, JPH1, KANSL1L, KAT6B, KATNAL2, KATNBL1P6, KBTBD12, KBTBD6, KBTBD8, KC6, KCMF1, KCNA4, KCNB1, KCNB2, KCND2, KCND3, KCNG2, KCNH1, KCNH8, KCNIP4, KCNIP4-IT1, KCNJ3, KCNJ6, KCNJ8, KCNJ9, KCNK4, KCNN2, KCNQ3, KCNQ5, KCNT2, KCTD8, KDM3A, KDM3B, KDM4D, KDM5A, KDM6B, KERA, KHDRBS2, KHNYN, KIAA0408, KIAA0825, KIAA1328, KIAA1549, KIF20B, KIF5C, KIFAP3, KIRREL2, KIT, KLB, KLF12, KLF14, KLF3, KLF3-AS1, KLF7, KLF9, KLHDC2, KLHL1, KLHL13, KLHL14, KLHL15, KLHL2, KLHL20, KLHL23, KLHL28, KLHL32, KLHL4, KLK13, KLK14, KLLN, KLRC1, KLRF1, KLRG1, KMO, KMT2C, KMT2D, KNG1, KNTC1, KPLCE, KPNA3, KRCC1, KRT222, KRT33A, KRT6B, KRT6C, KRT72, KRT8, KRT84, KRT9, KRTAP1-1, KRTAP12-2, KRTAP12-3, KRTAP1-3, KRTAP1-5, KRTAP20-1, KRTAP2-1, KRTAP2-2, KRTAP22-1, KRTAP2-4, KRTAP4-1, KRTAP4-12, KRTAP4-2, KRTAP4-4, KRTAP4-5, KRTAP4-7, KRTAP4-8, KRTAP4-9, KRTAP6-1, KRTAP6-2, KRTAP9-2, KRTAP9-3, KRTAP9-4, KRTAP9-8, KRTAP9-9, KTN1, KY, KYNU, L3HYPDH, LACC1, LACTB2, LAMP2, LAMP5, LANCL1, LANCL2, LANCL3, LAP3, LARP1, LBX1, LBX1-AS1, LCA5, LCE1C, LCE2A, LCE2B (PMID 27153756)
- LCE2C, LCE2D, LCE3D, LCE6A, LCN8, LDLRAD4, LEAP2, LEF1, LEF1-AS1, LEKR1, LEO1, LGR4, LGSN, LHCGR, LHFPL1, LHFPL3, LHX9, LIG4, LIMS1, LIN28B, LIN7A, LINC00029, LINC00158, LINC00161, LINC00242, LINC00244, LINC00261, LINC00301, LINC00314, LINC00472, LINC00473, LINC00479, LINC00574, LINC00589, LINC00602, LINC00623, LINC00652, LINC00671, LINC00938, LINC01089, LINC01096, LINC01102, LINC01138, LINC01278, LINC01465, LINC01551, LINC01553, LINC01559, LINC01566, LINC02693, LINC02694, LINC03124, LINC-PINT, LINGO2, LIPC, LIX1L, LMBRD2, LMO2, LMO4, LMO7, LNP1, LNPEP, LNPK, LNX2, LONP2, LOX, LPAR3, LPAR4, LPAR6, LPCAT2, LPGAT1, LPP, LRATD1, LRCH2, LRFN3, LRFN5, LRIG1, LRIG3, LRIT1, LRIT2, LRP5, LRP6, LRRC1, LRRC28, LRRC31, LRRC3B, LRRC57, LRRC69, LRRC7, LRRC8C, LRRIQ1, LRRIQ3, LRRK2, LRRTM3, LRTOMT, LSM1, LSMEM1, LSR, LSS, LUC7L2, LUZP2, LYPLAL1, LYRM1, LYSMD2, LYSMD3, LZTS3, M6PR, MACF1, MACIR, MACO1, MACROD2, MAF, MAGEA3, MAGEA6, MAGEB10, MAGEB3, MAGEB4, MAGEC2, MAGEC3, MAGED1, MAGEE2, MAGEL2, MAGI2, MAGI3, MAML1, MAMLD1, MAN1A1, MAN2A1, MANEA, MANF, MAOA, MAOB, MAP1A, MAP1B, MAP2, MAP2K3, MAP2K4, MAP3K14, MAP3K2, MAP3K20, MAP3K7, MAP4, MAP4K3, MAP4K5, MAP7, MAPK10, MAPK6, MAPKAPK2, MAPRE2, MARCHF1 (PMID 27153756)
- MARCHF4, MARCHF9, MARF1, MARS2, MARVELD3, MASP1, MAST4, MASTL, MAT2B, MBD1, MBD3L2, MBD3L3, MBD3L4, MBD3L5, MBD4, MBL2, MBNL1, MBNL2, MBNL3, MBOAT2, MBTD1, MC5R, MCF2, MCHR2, MCM3AP-AS1, MCMDC2, MCTP1, MCUR1, MDFIC, MDGA1, MDGA2, MDM2, MECOM, MECP2, MED13L, MED14, MED19, MED23, MEF2C, MEGF10, MEGF9, MEIS1, MEIS3, MEIS3P1, MEOX2, MEST, MET, METTL13, METTL16, METTL25, METTL4, MEX3C, MFAP3, MFAP5, MGST1, MIA2, MIA3, MIB2, MICAL1, MID1, MID2, MINDY3, MIR503HG, MIR9-2HG, MIR9-3HG, MIR99AHG, MIX23, MKLN1, MKRN2, MKX, MLEC, MLF1, MLH3, MLIP, MMAA, MMAB, MMACHC, MMP16, MMP26, MMP9, MMS19, MMUT, MNX1, MOB3B, MOCS1, MOCS2, MOGAT1, MON1B, MORC1, MORC2, MORC3, MOS, MOSPD2, MOV10, MOXD1, MPC2, MPZL2, MRE11, MRFAP1L1, MROH2B, MROH7, MRPL12, MRPL13, MRPL14, MRPL24, MRPL3, MRPL46, MRPL54, MRPS11, MRPS22, MRPS26, MRPS33, MS4A1, MS4A14, MS4A5, MS4A6E, MSANTD4, MSC, MSH3, MSL2, MSL3B, MSLN, MSMO1, MSRB3, MSX2, MSX2P1, MT1A, MT1DP, MT1G, MT1H, MTARC2, MTBP, MTCL3, MTCP1, MTDH, MTF2, MTHFD1, MTHFD2L, MTHFS, MTMR10, MTMR2, MTMR4, MTREX, MTRR, MTTP, MUSTN1, MVK, MXD1, MYCBP2, MYH11 (PMID 27153756)
- MYH15, MYL1, MYL12A, MYLIP, MYO10, MYO1B, MYO3A, MYORG, MYOT, MYRIP, N4BP2, N4BP2L2, N4BP2L2-IT2, NAA15, NAA50, NAALAD2, NAALADL1, NAB1, NABP1, NADK2, NAIP, NALF1, NAP1L2, NAP1L3, NARS2, NAT1, NAT8, NAT8B, NAV1, NBDY, NBPF6, NBPF8, NBR1, NCAM2, NCAPD3, NCAPG, NCBP1, NCKAP1, NCOA2, NCOA4, NCRUPAR, NDC80, NDE1, NDN, NDOR1, NDP, NDRG2, NDST3, NDUFAF2, NDUFAF4, NDUFC1, NDUFS4, NDUFV2, NECAP1, NECTIN1, NECTIN3, NEFM, NEGR1, NEK11, NEK3, NEK7, NELL1, NEMF, NEMP2, NET1, NETO1, NETO2, NEUROD1, NEUROD4, NEUROD6, NEUROG2, NEXMIF, NFASC, NFATC3, NFE2L2, NFIA, NFIL3, NFKB1, NFKBIA, NFKBIZ, NFX1, NFXL1, NFYA, NFYC, NFYC-AS1, NGEF, NGF, NGLY1, NHLH2, NHLRC2, NHS, NHSL1, NIPAL3, NIPSNAP3A, NKAIN2, NKAIN3, NKAPP1, NKX2-1, NKX2-3, NKX2-4, NKX2-6, NKX2-8, NKX3-2, NKX6-1, NLGN1, NLGN4X, NLK, NME6, NME7, NNMT, NOL4L, NONO, NOP14, NOS1AP, NOTCH2, NOTCH2NLA, NPAP1, NPAS2, NPAS3, NPAS4, NPC1L1, NPEPPS, NPFFR2, NPHP1, NPHS2, NPIPB6, NPL, NPM1, NPNT, NPR2, NPY, NPY1R, NPY2R, NPY4R, NPY5R, NR1H4, NR1I2, NR2F2, NR3C1, NR5A2, NR6A1, NRCAM, NRIP1, NRN1, NRXN1, NRXN2, NRXN3, NSF, NSUN7, NT5C1B (PMID 27153756)
- NT5C3A, NTNG1, NTPCR, NTRK2, NUAK2, NUDT12, NUDT15, NUDT16L2P, NUDT5, NUDT9P1, NUF2, NUP210, NUTM2A-AS1, NXPE1, NXPE2, NXPE3, NXPE4, NXPH1, NXT2, NYNRIN, OARD1, OBI1, OCLN, ODAM, ODF2L, OGDHL, OGFRL1, OLFM3, OLIG3, ONECUT2, OPN1LW, OPRK1, OPRM1, OPTN, OR10A3, OR10A6, OR10G4, OR10J1, OR10Q1, OR10X1, OR10Z1, OR11G2, OR11H1, OR11H12, OR13C4, OR14C36, OR1D2, OR1L1, OR1N2, OR1Q1, OR1S1, OR1S2, OR2AK2, OR2AT4, OR2B6, OR2F1, OR2L13, OR2M3, OR2M7, OR2T4, OR2W3, OR4A47, OR4A5, OR4C12, OR4C13, OR4C15, OR4C16, OR4C3, OR4C45, OR4C46, OR4C6, OR4D1, OR4F17, OR4F4, OR4F5, OR4K14, OR4K15, OR4K2, OR4K5, OR4M1, OR4M2, OR4P4, OR4Q3, OR4S1, OR4S2, OR4X2, OR51A2, OR51A4, OR51S1, OR52A4P, OR52D1, OR52E4, OR52E8, OR52L1, OR56A1, OR56A5, OR56B1, OR5AR1, OR5B17, OR5D14, OR5H1, OR5H6, OR5K1, OR5K2, OR5M9, OR5P3, OR5T2, OR5V1, OR6A2, OR6B3, OR6C1, OR6C2, OR6C6, OR6C74, OR6K3, OR7E156P, OR8B12, OR8D1, OR8D2, OR8G1, OR8G2P, OR8G5, OR8I2, OR8U1, OR8U8, OR9G1, OR9G9, OR9I1, OR9K2, OR9Q1, ORC2, ORMDL1, OSBP, OSBPL10, OSGIN2, OSR1, OSR2, OSTC, OTC, OTP, OTUD5, OTX1, OTX2, OTX2-AS1, OXGR1, OXR1, OXSM, P2RY1, P2RY10, PABIR1 (PMID 27153756)
- PABPC1L2A, PABPC1L2B, PACRG, PAFAH1B1, PAH, PAK3, PALLD, PALM2AKAP2, PALMD, PALS2, PANK1, PANX1, PANX2, PANX3, PAPPA, PAPPA2, PAPSS2, PAQR3, PAQR8, PARD3B, PARG, PARGP1, PARP1, PARP14, PARP8, PATJ, PAX3, PAX4, PAX5, PAX6, PAX9, PBDC1, PBK, PBLD, PBX1, PBX3, PCBP1, PCDH1, PCDH10, PCDH11X, PCDH11Y, PCDH15, PCDH17, PCDH18, PCDH19, PCDH8, PCDH9, PCDHA1, PCDHA10, PCDHA11, PCDHA12, PCDHA13, PCDHA2, PCDHA3, PCDHA4, PCDHA5, PCDHA6, PCDHA7, PCDHA8, PCDHA9, PCDHB11, PCDHB13, PCDHB14, PCDHB15, PCDHB16, PCDHB17P, PCDHB18P, PCDHB19P, PCDHB2, PCDHB3, PCDHB4, PCDHB5, PCDHB7, PCDHB8, PCDHGA1, PCDHGA10, PCDHGA11, PCDHGA2, PCDHGA3, PCDHGA4, PCDHGA5, PCDHGA6, PCDHGA7, PCDHGA8, PCDHGA9, PCDHGB1, PCDHGB2, PCDHGB3, PCDHGB4, PCDHGB5, PCDHGB6, PCDHGB7, PCF11, PCGEM1, PCGF1, PCGF3, PCLO, PCMTD1, PCNA, PCNAP1, PCNX2, PCSK2, PCSK5, PCSK7, PCTP, PDCD10, PDCD2, PDCD6IP, PDE10A, PDE11A, PDE1C, PDE3A, PDE3B, PDE4B, PDE4D, PDE4DIP, PDGFC, PDGFD, PDGFRA, PDHX, PDIA3P1, PDIA6, PDLIM2, PDLIM5, PDS5B, PDXDC1, PDXP, PDYN, PDZRN4, PEA15, PECR, PEDS1-UBE2V1, PELO, PEPD, PER3P1, PERP, PEX5, PEX5L, PF4, PFAS, PFDN1, PFKFB1, PGAM4, PGAP4, PGBD1, PGCKA1, PGK1, PGM5, PGM5-AS1, PGM5P2 (PMID 27153756)
- PGRMC2, PHACTR3, PHC1, PHC2, PHF1, PHF10, PHF20L1, PHF23, PHIP, PHKA1, PHKA2, PHKB, PHLDB2, PHLPP1, PHOSPHO2, PHOX2B, PHTF2, PIAS1, PID1, PIEZO2, PIGP, PIGQ, PIGT, PIK3C3, PIK3CG, PIK3R1, PIK3R6, PIN1P1, PIN4, PIP4K2C, PIP5K1B, PITPNB, PITX1, PITX2, PJA1, PJA2, PKIB, PKN2, PKP4, PLA2G6, PLA2G7, PLAA, PLAGL1, PLAGL2, PLCE1, PLCG1, PLCXD2, PLCXD3, PLEKHA1, PLEKHA5, PLG, PLGLA, PLGLB1, PLGLB2, PLIN1, PLN, PLOD2, PLPP3, PLPP6, PLRG1, PLSCR1, PLSCR4, PLSCR5, PLXDC2, PLXNA2, PLXNA4, PLXNB1, PM20D1, PMCHL1, PMCHL2, PMM2, PMS1, PNISR, PNMA2, PNMA3, PNN, PNP, PNPLA4, POC1B, POC5, PODN, POFUT1, POGK, POGLUT2, POGLUT3, POLA1, POLK, POLR1D, POLR1F, POLR1G, POLR2K, POM121L2, PON1, PON2, PON3, POP1, POPDC3, POT1, POTEG, POTEH, POU3F2, POU4F1, POU4F2, POU4F3, PPARG, PPARGC1A, PPBPP1, PPFIA2, PPHLN1, PPIC, PPIL1, PPIL4, PPM1J, PPM1K, PPM1L, PPP1R13L, PPP1R1A, PPP1R3A, PPP1R3B, PPP1R3C, PPP2CA, PPP2R1B, PPP2R2B, PPP2R3A, PPP2R5A, PPP3CA, PPP3CB, PPP3R1, PPP4R2, PPP4R3A, PPP4R3B, PPP4R4, PPP6C, PRAC1, PRAC2, PRCP, PRDM13, PRDM5, PRDM8, PRDX4, PRDX6, PREP, PRG4, PRH1, PRH2, PRICKLE1, PRKAA2, PRKAB2, PRKACB, PRKCE (PMID 27153756)
- PRKCG, PRKG1, PRKN, PRMT5, PRMT8, PROK2, OPRPN, PRPF38B, PRPF40A, PRPS2, PRR12, PRR16, PRR21, PRR23B, PRR32, PRR4, PRR5L, PRRC1, PRRC2C, PRRG1, PRRG4, PRRX1, PRSS12, PRSS58, PRTG, PRUNE2, PSD3, PSG1, PSG10P, PSG11, PSG2, PSG3, PSG4, PSG6, PSG7, PSG8, PSG9, PSIP1, PSMA1, PSMA3, PSMA5, PSMB1, PSMD1, PSMD14, PSMG1, PSMG4, PTBP3, PTCHD4, PTDSS1, PTEN, PTGDR, PTGER4, PTGS2, PTHLH, PTK2B, PTP4A1, PTPN20, PTPN21, PTPN4, PTPN6, PTPRB, PTPRC, PTPRD, PTPRK, PTPRN, PTPRO, PTPRR, PTPRZ1, PTS, PTX3, PUDP, PUM1, PURA, PUS7L, PWAR1, PWAR5, PXYLP1, PZP, QTMAN, RAB14, RAB27B, RAB28, RAB30, RAB33B, RAB38, RAB39B, RAB3C, RAB40A, RAB4A, RAB5A, RAB6C, RAB6D, RAB9B, RAD23B, RAG1, RAG2, RAI2, RALBP1, RALGAPA2, RALGAPB, RALGPS2, RALYL, RANBP3L, RAP2C, RAPGEF5, RAPH1, RARB, RASA1, RASAL2, RASAL2-AS1, RASGRP1, RASSF5, RASSF6, RASSF8, RAX, RB1, RBFOX1, RBFOX2, RBKS, RBM15, RBM23, RBM26, RBM39, RBM41, RBM7, RBMS1, RBMX2, RBMXL1, RBMXL2, RBMXL3, RBP4, RBP5, RBPMS, RCHY1, RDH16, RDM1, RECQL, REEP3, REG1A, REG1B, RELCH, REPIN1, REPS2, RERE, RERG, REV1, REV3L, RFFL, RFTN1, RFX7 (PMID 27153756)
- RGL1, RGMB, RGP1, RGPD4, RGPD4-DT, RGS1, RGS21, RGS6, RGS7BP, RGSL1, RHOBTB3, RHOG, RHOJ, RIC8B, RIDA, RIIAD1, RIMOC1, RIMS1, RIMS2, RIOX2, RIPOR2, RIPOR3, RIT2, RLF, RLIG1, RMDN2, RMND5A, RNASE11, RNASE4, RNASE7, RNASE8, RNASE9, RND3, RNF103, RNF11, RNF128, RNF13, RNF139, RNF141, RNF145, RNF146, RNF152, RNF182, RNF19A, RNF214, RNF220, RNPC3, RNU5D-1, RNU5E-1, RO60, ROBO1, ROBO4, ROCK1, ROCK2, RORA, RORC, RP1, RPGR, RPGRIP1L, RPL10, RPL39L, RPL41, RPL5, RPL9, RPP30, RPRM, RPS23, RPTN, RRN3, RRN3P1, RRN3P2, RRP12, RRP1B, RSL24D1, RSPO2, RSPO3, RSRC2, RTKN, RTL4, RTL8C, RTL9, RTN1, RTN4, RTRAF, RUNX1T1, RUNX2, RWDD1, RXFP3, RXYLT1, RYR2, S100A10, S100A7A, SALL1, SAMD13, SAMD5, SAMSN1, SAMTOR, SARS1, SART3, SATB1, SATB2, SBDS, SCAF11, SCAF4, SCAI, SCARA3, SCARB2, SCARNA17, SCARNA8, SCD, SCFD2, SCG2, SCGB3A2, SCGN, SCIN, SCML1, SCN10A, SCN2A, SCN7A, SCO1, SCOC, SCRN2, SCYL3, SDC3, SDC4, SDHAF3, SDHC, SDR39U1, SEC22B, SEC22C, SEC24B, SEC31A, SEC62, SEL1L, SELENOF, SELENOK, SELENOP, SELP, SEM1, SEMA3A, SEMA3C, SEMA3D, SEMA3E, SEMA4G, SEMA5B, SEMA6D, SEMG1, SEPTIN10, SEPTIN11, SEPTIN2 (PMID 27153756)
- SEPTIN5, SERF1A, SERF1B, SERGEF, SERINC2, SERP1, SERPINA10, SERPINA6, SERPINA7, SERPINB7, SERPINI1, SERPINI2, SERTAD4, SERTAD4-AS1, SERTAD4BP, SESN3, SESTD1, SETD1B, SETD5, SETD7, SETMAR, SEZ6, SEZ6L, SF3A3, SF3B1, SFMBT1, SFRP2, SFRP4, SFT2D2, SFTA1P, SFTA3, SFTPD, SGCD, SGCZ, SGK3, SGO2, SGPL1, SGPP2, SH2D3A, SH3BGRL, SH3BGRL2, SH3RF2, SH3TC2, SH3YL1, SHANK2, SHBG, SHC1, SHC2, SHC3, SHC4, SHF, SHISA3, SHISAL1, SHLD2, SHLD2P1, SHMT2, SHOC2, SHOX, SHOX2, SHPRH, SI, SIAH2, SIDT1, SIK3, SIM1, SIN3A, SINHCAF, SIRPA, SIRPG, SIX1, SIX6, SKAP1, SKIDA1, SKINT1L, SKP2, SLAIN1, SLC10A4, SLC10A5, SLC10A7, SLC12A1, SLC12A2, SLC16A9, SLC17A4, SLC17A6, SLC19A2, SLC1A2, SLC1A4, SLC20A1, SLC20A2, SLC22A10, SLC22A15, SLC22A23, SLC22A9, SLC24A2, SLC25A1, SLC25A13, SLC25A15, SLC25A21, SLC25A28, SLC25A40, SLC25A5, SLC25A51P1, SLC25A53, SLC25A5-AS1, SLC26A4, SLC26A4-AS1, SLC26A5, SLC26A7, SLC29A1, SLC2A2, SLC30A1, SLC30A10, SLC30A7, SLC30A8, SLC31A1, SLC33A1, SLC35A4, SLC35A5, SLC35C1, SLC35D1, SLC35D3, SLC35F5, SLC38A2, SLC38A4, SLC38A6, SLC39A14, SLC39A8, SLC40A1, SLC41A2, SLC44A5, SLC49A4, SLC4A10, SLC4A4, SLC4A5, SLC67A2, SLC6A1, SLC6A10P, SLC6A14, SLC6A15, SLC6A20, SLC7A11, SLC7A13, SLC7A14, SLC7A2, SLC8A1, SLC9A4, SLC9A7, SLC9B1, SLC9B2, SLCO1A2 (PMID 27153756)
- SLCO1B3, SLCO5A1, SLF1, SLF2, SLFN13, SLIRP, SLIT2, SLITRK1, SLITRK5, SLITRK6, SLN, SLURP1, SLX1A, SLX1B, SMAD1, SMAD4, SMAD5, SMAD5-AS1, SMAP1, SMARCA1, SMC4, SMC6, SMCO3, SMG6, SMIM1, SMIM10, SMIM14, SMIM19, SMIM30, SMR3A, SMR3B, SNAPC3, SNCAIP, SNHG5, SNHG6, SNHG8, SNORA20, SNORA24, SNORA36C, SNORA50C, SNORA70, SNORD104, SNORD108, SNORD113-2, SNORD114-1, SNORD114-2, SNORD114-20, SNORD114-21, SNORD50A, SNORD50B, SNORD87, SNORD96B, SNPH, SNRK, SNRPB2, SNTB1, SNTB2, SNTG1, SNX1, SNX14, SNX18, SNX19, SOBP, SON, SORBS2, SORBS3, SOS1, SOWAHB, SOWAHC, SOX1, SOX11, SOX14, SOX17, SOX2, SOX2-OT, SOX3, SOX4, SOX5, SP3, SP6, SP8, SP9, SPACA5, SPACA6, SPAG16, SPAG6, SPAG8, SPAG9, SPATA1, SPATA22, SPATA6, SPATA6L, SPATS2L, SPCS3, SPEN, SPICE1, SPIDR, SPIN2A, SPIN2B, SPINK1, SPINK7, SPO11, SPON2, SPRED1, SPRED2, SPRN, SPRR1A, SPRR1B, SPRR2A, SPRR2B, SPRR2D, SPRR2G, SPRY1, SPRY3, SPRYD4, SPTB, SPTBN1, SPTBN2, SPTSSB, SPTY2D1, SPX, SPZ1, SQLE, SRCIN1, SREK1IP1, SRF, SRP54, SRSF8, SSR3, SSRP1, SST, ST3GAL6, ST6GAL2, ST6GALNAC3, ST7, ST7-AS1, ST7-OT4, ST8SIA3, ST8SIA4, ST8SIA6, STAC, STARD13, STARD3NL, STARD4, STARD6, STARD8, STAT5B, STAU1, STEAP1B, STEAP2 (PMID 27153756)
- STEAP3, STEAP4, STIM2, STK17A, STK24, STK33, STK38, STMN2, STN1, STOM, STOML2, STPG1, STRADB, STRN, STRN3, STUM, STX7, STXBP4, STXBP5L, STXBP6, SUCLG1, SUCLG2, SUCO, SUGT1P1, SUGT1P3, SULT1A3, SULT1A4, SULT1E1, SUPT3H, SUV39H2, SV2B, SV2C, SVBP, SWT1, SYBU, SYDE2, SYN1, SYN2, SYN3, SYNE1, SYNGAP1, SYNPO2, SYT1, SYT14, SYT3, SYT4, SYT9, SYTL1, SYTL4, SYTL5, TAAR3P, TAB3, TAC1, TACR1, TACR3, TADA1, TAFA3, TAGLN2, TAL1, TANC1, TAPT1, TAPT1-AS1, TAS2R10, TAS2R16, TAS2R19, TAS2R20, TAS2R30, TAS2R31, TAS2R42, TAS2R9, TASL, TAT, TAX1BP1, TBC1D10A, TBC1D8B, TBP, TBPL1, TBPL2, TBR1, FYRD1, TBX15, TBX18, TBX20, TBX22, TBX4, TBX5, TCAF1, TCEA3, TCEAL2, TCEAL3, TCEAL4, TCEAL7, TCEAL8, TCF12, TCHHL1, TCIM, TCN1, TCP1, TDO2, TDP1, TEK, TEKT4, TEKT5, TENT4A, TENT5A, TENT5D, TES, TET2, TET3, TEX10, TEX12, TEX13B, TEX2, TEX47, TFAM, TFAP2A, TFAP2B, TFAP2D, TFB1M, TFE3, TFPI, TGFBRAP1, TGS1, THAP2, THAP5, THAP6, THAP9, THBD, THBS1, THG1L, THNSL2, THOC3, THRB, THRSP, THSD4, THUMPD3-AS1, TIA1, TIGD2, TIMM23, TIPARP, TIPARP-AS1, TIPRL, TJAP1, TJP2, TKTL2, TLCD4, TLE1, TLE3, TLL1, TLN1 (PMID 27153756)
- TLX1, TM2D2, TM4SF18, TM4SF4, TM9SF1, TM9SF3, TMC1, TMCC1, TMCC2, TMCO5A, TMED7, TMED7-TICAM2, TMED9, TMEFF2, TMEM106A, TMEM106B, TMEM109, TMEM117, TMEM121B, TMEM126B, TMEM131, TMEM132D, TMEM132E, TMEM161B, TMEM167A, TMEM169, TMEM171, TMEM176A, TMEM176B, TMEM186, TMEM196, TMEM200A, TMEM200C, TMEM203, TMEM212, TMEM215, TMEM229A, TMEM25, TMEM253, CDC50B, TMEM35A, TMEM37, TMEM39A, TMEM45A, TMEM47, TMEM60, TMEM63B, TMEM63C, TMEM64, TMEM74B, TMF1, TMIGD1, TMLHE, TMOD2, TMPRSS11BNL, TMPRSS11E, TMSB15A, TMSB15B, TMTC2, TMX4, TNFAIP3, TNFAIP8, TIPE3, TNFRSF11A, TNFRSF19, TNFSF9, CNOT12, TNKS2, TNMD, TNNI3K, TNPO1, TNR, TNRC6A, TOB1, TOB2P1, TOGARAM1, TOMM40L, TOMM7, TOMM70, TOP2A, TOR1AIP2, TOX, TOX4, TP53TG1, TP53TG3, TP53TG3B, TPBG, TPGS2, TPH2, TRA2B, TRAF5, TRAK2, TRAM1L1, TRDMT1, TRDN, TRHDE, TRHDE-AS1, TRHR, TRIM24, TRIM32, TRIM33, TRIM36, TRIM51, TRIM55, TRIM59, TRIM68, TRIM7, TRIM77, TRIM9, TRIQK, TRIR, TRMT1L, TRMT5, TRMT9B, TRPC4, TRPC5, TRPC6, TRPC7, TRPM3, TRPS1, TSC22D1, TSG101, TSGA10, TSHR, TSLP, TSPAN19, TSPAN2, TSPAN7, TSPAN8, TSPYL3, TSTD2, TTC21B, TTC28-AS1, TTC29, TTC3, TTC32, TTC36, TTC39B, TTC39C, TTC41P, TTC5, TTC6, TTLL6, TTLL7, TTN, TTR, TUBE1, TUG1, TUT7, TWIST1 (PMID 27153756)
